Reactions and enzymes of one metabolic pathway
- NAD+ kinase (EC 2.7.1.23) [Homo sapiens NADK2, NADK; Mus musculus Nadk2, Nadk; Saccharomyces cerevisiae S288C UTR1; Escherichia coli K-12 nadK; Arabidopsis thaliana NADK1, NADK2, NADKC; Bacillus subtilis subsp. subtilis str. 168 ppnKA, nadK2]; NAD+ 3'-kinase (EC 2.7.1.236);  (EC 2.7.1.M29): ATP + NAD+ = ADP + NADP+
   note: natural substrates
   ids: KEGG R00104; MetaCyc NAD-KIN-RXN,RXN-22703; SABIO-RK 47; BRENDA BR47763,BR53427
Gene names in square brackets are Swiss-Prot proteins with that EC number.

Pathway: NADP biosynthesis (MetaCyc pathway; reactions matched in BKMS-react)